ectoine aminohydrolase
KEGG reaction R09800

Equation
Ectoine + H2O <=> N(alpha)-Acetyl-L-2,4-diaminobutyrate

Compounds
H2O (C00001, H2O)
Ectoine (C06231, C6H10N2O2)
N(alpha)-Acetyl-L-2,4-diaminobutyrate (C19929, C6H12N2O3)

Substrate-product pairs
Ectoine / N(alpha)-Acetyl-L-2,4-diaminobutyrate (RC02661)

Pathways
Glycine, serine and threonine metabolism (map00260)
Metabolic pathways (map01100)
Microbial metabolism in diverse environments (map01120)

Modules
Ectoine degradation, ectoine => aspartate (M00919)

Enzymes
ectoine hydrolase (EC 3.5.4.44)

Orthologs
ectoine hydrolase (doeA, K15783)

Comment
ectoine hydrolase

Cross-references
RHEA: 52307
